Regulon: DREB2A regulon
Species: Arabidopsis thaliana
Database: PlantRegMap
Regulator gene: AT5G05410, DRE-binding protein 2A

Targets (192):
- AT1G01930, zinc finger protein-like protein: ChIP-seq (seedling)
- AT1G07160, Protein phosphatase 2C family protein: ChIP-seq (seedling)
- AT1G07170, PHF5-like protein: ChIP-seq (seedling)
- MT1C (AT1G07610), metallothionein 1C: ChIP-seq (seedling)
- AT1G08315, ARM repeat superfamily protein: ChIP-seq (seedling)
- AT1G10350, DNAJ heat shock family protein: ChIP-seq (seedling)
- ACLA-1 (AT1G10670), ATP-citrate lyase A-1: ChIP-seq (seedling)
- AT1G11550, tRNA-Leu: ChIP-seq (seedling)
- AT1G11630, Tetratricopeptide repeat (TPR)-like superfamily protein: ChIP-seq (seedling)
- AT1G11785, uncharacterized protein: ChIP-seq (seedling)
- RPF1 (AT1G12700), RNA processing FACTOR: ChIP-seq (seedling)
- QUL1 (AT1G13860), QUASIMODO2 LIKE 1: ChIP-seq (seedling)
- AT1G14185, Glucose-methanol-choline (GMC) oxidoreductase family protein: ChIP-seq (seedling)
- AT1G15230, uncharacterized protein: ChIP-seq (seedling)
- AT1G15240, phox (PX) domain-containing protein: ChIP-seq (seedling)
- AT1G17850, Rhodanese/Cell cycle control phosphatase superfamily protein: ChIP-seq (seedling)
- AT1G17860, Kunitz family trypsin and protease inhibitor protein: ChIP-seq (seedling)
- AT1G19110, inter-alpha-trypsin inhibitor heavy chain-like protein: ChIP-seq (seedling)
- AT1G20550, O-fucosyltransferase family protein: ChIP-seq (seedling)
- AT1G22600, Late embryogenesis abundant protein (LEA) family protein: ChIP-seq (seedling)
- AT1G22720, Protein kinase superfamily protein: ChIP-seq (seedling)
- AT1G22730, MA3 domain-containing protein: ChIP-seq (seedling)
- TH1 (AT1G22940), thiamine biosynthesis protein: ChIP-seq (seedling)
- FIP1 (AT1G28200), FH interacting protein 1: ChIP-seq (seedling)
- AT1G28660, GDSL-like Lipase/Acylhydrolase superfamily protein: ChIP-seq (seedling)
- AT1G31835, uncharacterized protein: ChIP-seq (seedling)
- FdC2 (AT1G32550), 2Fe-2S ferredoxin-like superfamily protein: ChIP-seq (seedling)
- AT1G33500, tropomyosin: ChIP-seq (seedling)
- ATUBC2-1 (AT1G45050), Ubiquitin-conjugating enzyme family protein: ChIP-seq (seedling)
- WPP2 (AT1G47200), WPP domain protein 2: ChIP-seq (seedling)
- AT1G52560, HSP20-like chaperones superfamily protein: ChIP-seq (seedling)
- AT1G54500, Rubredoxin-like superfamily protein: ChIP-seq (seedling)
- SCL33 (AT1G55310), SC35-like splicing factor 33: ChIP-seq (seedling)
- MIR158b (AT1G55591), ncRNA: ChIP-seq (seedling)
- MSL3 (AT1G58200), MSCS-like 3: ChIP-seq (seedling)
- AT1G58590, ncRNA: ChIP-seq (seedling)
- RECQ4B (AT1G60930), RECQ helicase L4B: ChIP-seq (seedling)
- GTB1 (AT1G65440), global transcription factor group B1: ChIP-seq (seedling)
- AT1G66510, AAR2 protein family: ChIP-seq (seedling)
- LINC1 (AT1G67230), little nuclei1: ChIP-seq (seedling)
- AT1G68340, hypothetical protein (DUF1639): ChIP-seq (seedling)
- AT1G71500, Rieske (2Fe-2S) domain-containing protein: ChIP-seq (seedling)
- ALAAT2 (AT1G72330), alanine aminotransferase 2: ChIP-seq (seedling)
- AT1G72890, Disease resistance protein (TIR-NBS class): ChIP-seq (seedling)
- AT1G73530, RNA-binding (RRM/RBD/RNP motifs) family protein: ChIP-seq (seedling)
- AT1G74790, catalytics: ChIP-seq (seedling)
- AT1G75870, uncharacterized protein: ChIP-seq (seedling)
- TLP1 (AT1G76900), tubby like protein 1: ChIP-seq (seedling)
- AT1G77655, uncharacterized protein: ChIP-seq (seedling)
- AT1G78040, Pollen Ole e 1 allergen and extensin family protein: ChIP-seq (seedling)
- AT1G78280, transferases, transferring glycosyl groups: ChIP-seq (seedling)
- At1g78690p (AT1G78690), Phospholipid/glycerol acyltransferase family protein: ChIP-seq (seedling)
- AT1G78930, Mitochondrial transcription termination factor family protein: ChIP-seq (seedling)
- AT1G80060, Ubiquitin-like superfamily protein: ChIP-seq (seedling)
- SUS2 (AT1G80070), Pre-mRNA-processing-splicing factor: ChIP-seq (seedling)
- BAT1 (AT2G01170), HXXXD-type acyl-transferase family protein: ChIP-seq (seedling)
- PP2-B10 (AT2G02360), phloem protein 2-B10: ChIP-seq (seedling)
- AT2G02370, SNARE associated Golgi protein family: ChIP-seq (seedling)
- AT2G13960, Homeodomain-like superfamily protein: ChIP-seq (seedling)
- OTP51 (AT2G15820), endonuclease: ChIP-seq (seedling)
- PIRL5 (AT2G17440), plant intracellular ras group-related LRR 5: ChIP-seq (seedling)
- PIN1AT (AT2G18040), peptidylprolyl cis/trans isomerase, NIMA-interacting 1: ChIP-seq (seedling)
- AT2G18310, tRNA-Asn: ChIP-seq (seedling)
- AT2G19120, P-loop containing nucleoside triphosphate hydrolases superfamily protein: ChIP-seq (seedling)
- AT2G21780, uncharacterized protein: ChIP-seq (seedling)
- AT2G21960, uncharacterized protein: ChIP-seq (seedling)
- AT2G22100, RNA-binding (RRM/RBD/RNP motifs) family protein: ChIP-seq (seedling)
- AT2G24693, Protein of unknown function (PD694200): ChIP-seq (seedling)
- AT2G28460, Cysteine/Histidine-rich C1 domain family protein: ChIP-seq (seedling)
- AT2G29670, Tetratricopeptide repeat (TPR)-like superfamily protein: ChIP-seq (seedling)
- AT2G31800, Integrin-linked protein kinase family: ChIP-seq (seedling)
- bZIP16 (AT2G35530), basic region/leucine zipper transcription factor 16: ChIP-seq (seedling)
- AT2G35750, uncharacterized protein: ChIP-seq (seedling)
- PUB23 (AT2G35930), plant U-box 23: ChIP-seq (seedling)
- EDA12 (AT2G35950), embryo sac development arrest 12: ChIP-seq (seedling)
- AT2G39130, Transmembrane amino acid transporter family protein: ChIP-seq (seedling)
- AT2G40400, DUF399 family protein, putative (DUF399 and DUF3411): ChIP-seq (seedling)
- AT2G41160, Ubiquitin-associated (UBA) protein: ChIP-seq (seedling)
- AT2G45990, ribosomal RNA small subunit methyltransferase G: ChIP-seq (seedling)
- DIM1A (AT2G47420), Ribosomal RNA adenine dimethylase family protein: ChIP-seq (seedling)
- ALG3 (AT2G47760), asparagine-linked glycosylation 3: ChIP-seq (seedling)
- BIG (AT3G02260), auxin transport protein (BIG): ChIP-seq (seedling)
- AT3G02560, Ribosomal protein S7e family protein: ChIP-seq (seedling)
- RAD9 (AT3G05480), cell cycle checkpoint control protein family: ChIP-seq (seedling)
- NP3 (AT3G06030), NPK1-related protein kinase 3: ChIP-seq (seedling)
- TH9 (AT3G08710), thioredoxin H-type 9: ChIP-seq (seedling)
- MT2A (AT3G09390), metallothionein 2A: ChIP-seq (seedling)
- NUP1 (AT3G10650), nuclear pore complex protein: ChIP-seq (seedling)
- AT3G11800, Expp1 protein: ChIP-seq (seedling)
- AT3G13225, WW domain-containing protein: ChIP-seq (seedling)
- HAOX2 (AT3G14150), Aldolase-type TIM barrel family protein: ChIP-seq (seedling)
- AT3G14870, hypothetical protein (DUF641): ChIP-seq (seedling)
- AT3G15585, tRNA-Phe: ChIP-seq (seedling)
- PLDALPHA1 (AT3G15730), phospholipase D alpha 1: ChIP-seq (seedling)
- GAD5 (AT3G17760), glutamate decarboxylase 5: ChIP-seq (seedling)
- AT3G19740, P-loop containing nucleoside triphosphate hydrolases superfamily protein: ChIP-seq (seedling)
- AT3G25660, Amidase family protein: ChIP-seq (seedling)
- CLC-B (AT3G27170), chloride channel B: ChIP-seq (seedling)
- AT3G30460, RING/U-box superfamily protein: ChIP-seq (seedling)
- AT3G44326, F-box family protein: ChIP-seq (seedling)
- ABCA7 (AT3G47780), ABC2 homolog 6: ChIP-seq (seedling)
- AT3G49550, uncharacterized protein: ChIP-seq (seedling)
- LBD38 (AT3G49940), LOB domain-containing protein 38: ChIP-seq (seedling)
- AT3G51650, stress response NST1-like protein: ChIP-seq (seedling)
- AT3G53990, Adenine nucleotide alpha hydrolases-like superfamily protein: ChIP-seq (seedling)
- PUB14 (AT3G54850), plant U-box 14: ChIP-seq (seedling)
- AT3G55940, Phosphoinositide-specific phospholipase C family protein: ChIP-seq (seedling)
- AT3G56790, RNA splicing factor-like protein: ChIP-seq (seedling)
- SK5 (AT3G60020), SKP1-like 5: ChIP-seq (seedling)
- AT3G61800, ENTH/VHS protein: ChIP-seq (seedling)
- AT3G61810, Glycosyl hydrolase family 17 protein: ChIP-seq (seedling)
- TBL6 (AT3G62390), TRICHOME BIREFRINGENCE-LIKE 6: ChIP-seq (seedling)
- AT3G62400, cytochrome C oxidase subunit: ChIP-seq (seedling)
- AT3G62850, zinc finger protein-like protein: ChIP-seq (seedling)
- AT4G01000, Ubiquitin-like superfamily protein: ChIP-seq (seedling)
- AT4G01310, Ribosomal L5P family protein: ChIP-seq (seedling)
- AT4G01910, Cysteine/Histidine-rich C1 domain family protein: ChIP-seq (seedling)
- AT4G01915, uncharacterized protein: ChIP-seq (seedling)
- MOS6 (AT4G02150), ARM repeat superfamily protein: ChIP-seq (seedling)
- LD (AT4G02560), Homeodomain-like superfamily protein: ChIP-seq (seedling)
- UNE12 (AT4G02590), basic helix-loop-helix (bHLH) DNA-binding superfamily protein: ChIP-seq (seedling)
- AT4G03175, Protein kinase superfamily protein: ChIP-seq (seedling)
- AT4G03298, uncharacterized protein: ChIP-seq (seedling)
- SYP123 (AT4G03330), syntaxin of plants 123: ChIP-seq (seedling)
- CYTC-2 (AT4G10040), cytochrome c-2: ChIP-seq (seedling)
- AT4G12770, Chaperone DnaJ-domain superfamily protein: ChIP-seq (seedling)
- AT4G12780, Chaperone DnaJ-domain superfamily protein: ChIP-seq (seedling)
- RABA1e (AT4G18430), RAB GTPase homolog A1E: ChIP-seq (seedling)
- BGLU9 (AT4G27820), beta glucosidase 9: ChIP-seq (seedling)
- NINJA (AT4G28910), Putative interactor of JAZ: ChIP-seq (seedling)
- AT4G31150, endonuclease V family protein: ChIP-seq (seedling)
- WRKY18 (AT4G31800), WRKY DNA-binding protein 18: ChIP-seq (seedling)
- YUC1 (AT4G32540), Flavin-binding monooxygenase family protein: ChIP-seq (seedling)
- AT4G32950, Protein phosphatase 2C family protein: ChIP-seq (seedling)
- AT4G33070, Thiamine pyrophosphate dependent pyruvate decarboxylase family protein: ChIP-seq (seedling)
- AT4G34090, cyclin delta-3: ChIP-seq (seedling)
- CER9 (AT4G34100), RING/U-box superfamily protein: ChIP-seq (seedling)
- AT4G34180, Cyclase family protein: ChIP-seq (seedling)
- AT4G36600, Late embryogenesis abundant (LEA) protein: ChIP-seq (seedling)
- ROPGEF1 (AT4G38430), rho guanyl-nucleotide exchange factor 1: ChIP-seq (seedling)
- RPN10 (AT4G38630), regulatory particle non-ATPase 10: ChIP-seq (seedling)
- AT4G38760, nucleoporin (DUF3414): ChIP-seq (seedling)
- AT4G39820, Tetratricopeptide repeat (TPR)-like superfamily protein: ChIP-seq (seedling)
- AT5G01380, Homeodomain-like superfamily protein: ChIP-seq (seedling)
- MYB3R-5 (AT5G02320), myb domain protein 3r-5: ChIP-seq (seedling)
- CDL1 (AT5G02800), Protein kinase superfamily protein: ChIP-seq (seedling)
- AT5G03100, F-box/RNI-like superfamily protein: ChIP-seq (seedling)
- AT5G05220, uncharacterized protein: ChIP-seq (seedling)
- AT5G05880, UDP-Glycosyltransferase superfamily protein: ChIP-seq (seedling)
- DFB (AT5G05980), DHFS-FPGS homolog B: ChIP-seq (seedling)
- PRA1.A2 (AT5G05987), prenylated RAB acceptor 1.A2: ChIP-seq (seedling)
- AT5G07770, Actin-binding FH2 protein: ChIP-seq (seedling)
- AT5G08390, Transducin/WD40 repeat-like superfamily protein: ChIP-seq (seedling)
- CI51 (AT5G08530), 51 kDa subunit of complex I: ChIP-seq (seedling)
- GSL12 (AT5G13000), glucan synthase-like 12: ChIP-seq (seedling)
- EML3 (AT5G13020), Emsy N Terminus (ENT)/ plant Tudor-like domains-containing protein: ChIP-seq (seedling)
- AT5G16010, 3-oxo-5-alpha-steroid 4-dehydrogenase family protein: ChIP-seq (seedling)
- SYP21 (AT5G16830), syntaxin of plants 21: ChIP-seq (seedling)
- ATMS1 (AT5G17920), Cobalamin-independent synthase family protein: ChIP-seq (seedling)
- NAC088 (AT5G18300), NAC domain containing protein 88: ChIP-seq (seedling)
- NPH4 (AT5G20730), Transcriptional factor B3 family protein / auxin-responsive factor AUX/IAA-like protein: ChIP-seq (seedling)
- AT5G24260, prolyl oligopeptidase family protein: ChIP-seq (seedling)
- ATXR6 (AT5G24330), TRITHORAX-RELATED PROTEIN 6: ChIP-seq (seedling)
- AT5G25240, stress induced protein: ChIP-seq (seedling)
- AT5G26010, Protein phosphatase 2C family protein: ChIP-seq (seedling)
- AT5G27460, Tetratricopeptide repeat (TPR)-like superfamily protein: ChIP-seq (seedling)
- AT5G27510, Protein kinase superfamily protein: ChIP-seq (seedling)
- AT5G35200, ENTH/ANTH/VHS superfamily protein: ChIP-seq (seedling)
- AT5G37475, Translation initiation factor eIF3 subunit: ChIP-seq (seedling)
- AT5G37840, plastid movement impaired protein: ChIP-seq (seedling)
- AT5G39581: ChIP-seq (seedling)
- AT5G39890, 2-aminoethanethiol dioxygenase, putative (DUF1637): ChIP-seq (seedling)
- BIP2 (AT5G42020), Heat shock protein 70 (Hsp 70) family protein: ChIP-seq (seedling)
- CML37 (AT5G42380), calmodulin like 37: ChIP-seq (seedling)
- TIP2;3 (AT5G47450), tonoplast intrinsic protein 2;3: ChIP-seq (seedling)
- AT5G50890, alpha/beta-Hydrolases superfamily protein: ChIP-seq (seedling)
- MLO11 (AT5G53760), Seven transmembrane MLO family protein: ChIP-seq (seedling)
- RAT5 (AT5G54640), Histone superfamily protein: ChIP-seq (seedling)
- PDC2 (AT5G54960), pyruvate decarboxylase-2: ChIP-seq (seedling)
- TEX1 (AT5G56130), Transducin/WD40 repeat-like superfamily protein: ChIP-seq (seedling)
- AT5G56940, Ribosomal protein S16 family protein: ChIP-seq (seedling)
- PAP28 (AT5G57140), purple acid phosphatase 28: ChIP-seq (seedling)
- VDAC4 (AT5G57490), voltage dependent anion channel 4: ChIP-seq (seedling)
- TIL (AT5G58070), temperature-induced lipocalin: ChIP-seq (seedling)
- cPT4 (AT5G58770), Undecaprenyl pyrophosphate synthetase family protein: ChIP-seq (seedling)
- LecRK-I.9 (AT5G60300), Concanavalin A-like lectin protein kinase family protein: ChIP-seq (seedling)
- GCH (AT5G64300), GTP cyclohydrolase II: ChIP-seq (seedling)
- AT5G64420, DNA polymerase V family: ChIP-seq (seedling)
- AT5G65740, zinc ion binding protein: ChIP-seq (seedling)
- AT5G65880, uncharacterized protein: ChIP-seq (seedling)
- AT5G65910, BSD domain-containing protein: ChIP-seq (seedling)
- AT5G65990, Transmembrane amino acid transporter family protein: ChIP-seq (seedling)
